Reaction: FADH2 (MNXM1105762) [side 1] + 2 H(+) (MNXM1) [side 1] + dihydroxyacetone phosphate (MNXM77) [side 2] = FAD (MNXM1364149) [side 1] + sn-glycerol 3-phosphate (MNXM66) [side 2]
Mass and charge balanced. Transport between compartments.
Compounds:
- FADH2 (MNXM1105762; chebi:58307), C27H33N9O15P2, charge -2, SMILES CC1=CC2=C(C=C1C)N(C[C@H](O)[C@H](O)[C@H](O)COP(=O)([O-])OP(=O)([O-])OC[C@H]1O[C@@H](N3C=NC4=C3N=CN=C4N)[C@H](O)[C@@H]1O)C1=C(N2)C(=O)NC(=O)N1
- H(+) (MNXM1; mnx:PROTON), H, charge 1, SMILES [H+]
- dihydroxyacetone phosphate (MNXM77; chebi:57642), C3H5O6P, charge -2, SMILES O=C(CO)COP(=O)([O-])[O-]
- FAD (MNXM1364149; chebi:57692), C27H33N9O15P2, charge 0, SMILES CC1=CC2=C(C=C1C)N(C[C@H](O)[C@H](O)[C@H](O)COP(=O)(O)OP(=O)(O)OC[C@H]1O[C@@H](N3C=NC4=C3N=CN=C4N)[C@H](O)[C@@H]1O)C1=NC(=O)NC(=O)C1=N2
- sn-glycerol 3-phosphate (MNXM66; chebi:57597), C3H7O6P, charge -2, SMILES O=P([O-])([O-])OC[C@H](O)CO

The same reaction in each source database:
- ModelSEED: FAD [inside] + Glycerol-3-phosphate [outside] = Glycerone-phosphate [outside] + FADH2 [inside]

Names: Glycerol-3-phosphate dehydrogenase, mitochondrial; GUT2; Glycerol-3-phosphate dehydrogenase

Source identifiers: ModelSEED rxn12986
MetaNetX MNXR153694
